# (3,4-Dihydroxybenzoyl)adenylate + Aryl-carrier protein <=> AMP + 3,4-Dihydroxybenzoyl-[aryl-carrier protein]
KEGG reaction R12577

[Equation]
(3,4-Dihydroxybenzoyl)adenylate + Aryl-carrier protein <=> AMP + 3,4-Dihydroxybenzoyl-[aryl-carrier protein]

[Compounds]
* AMP (C00020, C10H14N5O7P)
* Aryl-carrier protein (C20665, HSR)
* 3,4-Dihydroxybenzoyl-[aryl-carrier protein] (C20883, C7H5O3SR)
* (3,4-Dihydroxybenzoyl)adenylate (C20884, C17H18N5O10P)

[Pathways]
* Biosynthesis of various siderophores (map00975)
* Metabolic pathways (map01100)
* Biosynthesis of secondary metabolites (map01110)

[Modules]
* Petrobactin biosynthesis, spermidine => petrobactin (M01060)

[Enzymes]
* 3,4-dihydroxybenzoate---[aryl-carrier protein] ligase (EC 6.2.1.62)

[Orthologs]
* 3,4-dihydroxybenzoate---[aryl-carrier protein] ligase (asbC, K24110)

[Comment]
* the second step of two-step reaction (see R12575, R12576+R12577)

[Cross-references]
* RHEA: 62479
